LMNA (lamin A/C)
Homo sapiens, CollecTRI2

Regulator class: candidate transcription cofactor
Content: signed links from curated resources and from text mining of abstracts (ExTRI2); counts in brackets are statements of an increase or a decrease

Activated targets (44):
- PMP22 (peripheral myelin protein 22): ExTRI2; PMID 22331516
- SYNE2 (spectrin repeat containing nuclear envelope protein 2): ExTRI2; PMID 32815283
- POLB (DNA polymerase beta): ExTRI2; PMID 31647095
- ADIPOQ (adiponectin, C1Q and collagen domain containing): ExTRI2; PMID 34205295
- PPARG (peroxisome proliferator activated receptor gamma): ExTRI2 (3 up, 1 down); PMID 22119912, 19125203, 24309509, 22274718, 19126678, 15843404
- MYF6 (myogenic factor 6): ExTRI2; PMID 31221062
- DMP1 (dentin matrix acidic phosphoprotein 1): ExTRI2 (2 up, 0 down); PMID 28237702
- BGLAP (bone gamma-carboxyglutamate protein): ExTRI2 (5 up, 0 down); PMID 18767923, 28237702, 26769003, 36375476, 37310722
- RB1 (RB transcriptional corepressor 1): ExTRI2 (3 up, 1 down); PMID 29366840, 15210943, 21464947, 16403804, 32069980
- LIG3 (DNA ligase 3): ExTRI2; PMID 31647095
- EMD (emerin): ExTRI2; PMID 21035482, 11683386, 15347737, 35178558, 15773749, 17536044, 17097067, 19715882
- CD68 (CD68 molecule): ExTRI2; PMID 33187870
- KRT1 (keratin 1): ExTRI2; PMID 26045045
- ACAN (aggrecan): ExTRI2; PMID 31149042
- KRT10 (keratin 10): ExTRI2; PMID 26045045
- SIRT6 (sirtuin 6): ExTRI2 (2 up, 0 down); PMID 26549451
- RAC1 (Rac family small GTPase 1): ExTRI2 (2 up, 0 down); PMID 27854297
- TDO2 (tryptophan 2,3-dioxygenase): ExTRI2; PMID 19632204
- CXCL12 (C-X-C motif chemokine ligand 12): ExTRI2; PMID 35543755
- BRCA1 (BRCA1 DNA repair associated): ExTRI2; PMID 24153156
- PRDM16 (PR/SET domain 16): ExTRI2; PMID 30116163
- PGP (phosphoglycolate phosphatase): ExTRI2; PMID 16732933
- LMNB2 (lamin B2): ExTRI2; PMID 34530169
- TBX1 (T-box transcription factor 1): ExTRI2 (2 up, 0 down); PMID 29438482
- NOS2 (nitric oxide synthase 2): ExTRI2 (2 up, 0 down); PMID 29731750, 33187870
- PLS3 (plastin 3): ExTRI2; PMID 18714339
- SIRT1 (sirtuin 1): ExTRI2 (3 up, 1 down); PMID 23439428, 36229233, 36099415
- BMP2 (bone morphogenetic protein 2): ExTRI2; PMID 36375476
- IL6 (interleukin 6): ExTRI2 (2 up, 2 down); PMID 29731750, 32479501, 33187870
- FLG (filaggrin): ExTRI2; PMID 26045045
- CDK1 (cyclin dependent kinase 1): ExTRI2; PMID 32896989
- ING1 (inhibitor of growth family member 1): ExTRI2 (2 up, 0 down); PMID 18836436
- LEP (leptin): ExTRI2 (8 up, 0 down); PMID 11015599, 10999791, 11136544, 7207910, 32685188, 18364375
- CNOT1 (CCR4-NOT transcription complex subunit 1): ExTRI2; PMID 28188704
- NCAPD3 (non-SMC condensin II complex subunit D3): ExTRI2; PMID 21464947
- RUNX2 (RUNX family transcription factor 2): ExTRI2 (2 up, 0 down); PMID 18767923, 26769003, 24309509, 37310722
- HSPA4 (heat shock protein family A (Hsp70) member 4): ExTRI2; PMID 31988151
- YAP1 (Yes1 associated transcriptional regulator): ExTRI2; PMID 34069191, 36091449
- FAS (Fas cell surface death receptor): ExTRI2; PMID 21151901
- EPB41 (erythrocyte membrane protein band 4.1): ExTRI2; PMID 21486941
- SPP1 (secreted phosphoprotein 1): ExTRI2; PMID 26769003
- EGR1 (early growth response 1): ExTRI2 (2 up, 1 down); PMID 19913544, 25753664
- CCL2 (C-C motif chemokine ligand 2): ExTRI2 (2 up, 0 down); PMID 29731750, 33187870
- BTG2 (BTG anti-proliferation factor 2): ExTRI2; PMID 18840609

Repressed targets (63):
- ACTC1 (actin alpha cardiac muscle 1): ExTRI2; PMID 21156181
- SREBF1 (sterol regulatory element binding transcription factor 1): ExTRI2 (1 up, 1 down); PMID 35307486, 22090424
- LBR (lamin B receptor): ExTRI2 (0 up, 2 down); PMID 11393540, 26053873, 30982228
- CEBPB (CCAAT enhancer binding protein beta): ExTRI2; PMID 36165916
- RPS6KB1 (ribosomal protein S6 kinase B1): ExTRI2; PMID 30239736
- GJA1 (gap junction protein alpha 1): ExTRI2 (0 up, 3 down); PMID 23261543
- CAV2 (caveolin 2): ExTRI2; PMID 36637913
- MMP13 (matrix metallopeptidase 13): ExTRI2; PMID 31149042
- INS (insulin): ExTRI2 (1 up, 1 down); PMID 10999791, 12524233
- FBXW10 (F-box and WD repeat domain containing 10): ExTRI2 (0 up, 2 down); PMID 20498703, 22382637
- TMPO (thymopoietin): ExTRI2; PMID 36695453
- FOS (Fos proto-oncogene, AP-1 transcription factor subunit): ExTRI2 (1 up, 1 down); PMID 36362025, 31613004
- BMI1 (BMI1 proto-oncogene, polycomb ring finger): ExTRI2; PMID 30728349
- TP53 (tumor protein p53): ExTRI2; PMID 31495066, 37603376
- ANGPTL4 (angiopoietin like 4): ExTRI2; PMID 36016656
- POU5F1 (POU class 5 homeobox 1): ExTRI2; PMID 16179429
- TP53BP1 (tumor protein p53 binding protein 1): ExTRI2 (0 up, 2 down); PMID 25645366, 28255090, 28498430
- RNF123 (ring finger protein 123): ExTRI2 (0 up, 2 down); PMID 29676528, 22382637
- PPARGC1A (PPARG coactivator 1 alpha): ExTRI2 (0 up, 2 down); PMID 36099415, 36583724
- JUNB (JunB proto-oncogene, AP-1 transcription factor subunit): ExTRI2 (1 up, 1 down); PMID 25753664
- UCP1 (uncoupling protein 1): ExTRI2; PMID 21945321
- TNFSF11 (TNF superfamily member 11): ExTRI2; PMID 18767923
- SOST (sclerostin): ExTRI2; PMID 21575749
- LMNB1 (lamin B1): ExTRI2 (1 up, 1 down); PMID 34530169, 30982228
- FXR1 (FMR1 autosomal homolog 1): ExTRI2; PMID 24108105
- MYOD1 (myogenic differentiation 1): ExTRI2; PMID 29124189, 16481476
- TP73 (tumor protein p73): ExTRI2; PMID 24163370
- GATA4 (GATA binding protein 4): ExTRI2; PMID 36333314
- TFAP2A (transcription factor AP-2 alpha): ExTRI2; PMID 22119912
- PCGF2 (polycomb group ring finger 2): ExTRI2; PMID 30728349
- CDKN1A (cyclin dependent kinase inhibitor 1A): ExTRI2 (0 up, 2 down); PMID 30109767, 37345209, 34250035
- ACTA2 (actin alpha 2, smooth muscle): ExTRI2; PMID 21156181
- MYH9 (myosin heavy chain 9): ExTRI2; PMID 32816614
- CFL1 (cofilin 1): ExTRI2; PMID 34433058
- DES (desmin): ExTRI2 (1 up, 1 down); PMID 31221062, 16481476
- FOXP3 (forkhead box P3): ExTRI2; PMID 31372995
- HECW2 (HECT, C2 and WW domain containing E3 ubiquitin protein ligase 2): ExTRI2 (0 up, 2 down); PMID 22382637, 29753763
- HECW1 (HECT, C2 and WW domain containing E3 ubiquitin protein ligase 1): ExTRI2; PMID 29753763
- ZMPSTE24 (zinc metallopeptidase STE24): ExTRI2 (1 up, 2 down); PMID 26724531, 17556535, 17728088, 17352743
- PIK3R2 (phosphoinositide-3-kinase regulatory subunit 2): ExTRI2; PMID 22301279
- CDH1 (cadherin 1): ExTRI2; PMID 18714339
- DUSP4 (dual specificity phosphatase 4): ExTRI2; PMID 23048029, 29668927
- ACTG1 (actin gamma 1): ExTRI2; PMID 21156181
- CD63 (CD63 molecule): ExTRI2; PMID 37723209
- TGFB2 (transforming growth factor beta 2): ExTRI2; PMID 25823658
- TNF (tumor necrosis factor): ExTRI2 (2 up, 2 down); PMID 29731750, 33187870, 32805188, 35891706
- PARP1 (poly(ADP-ribose) polymerase 1): ExTRI2 (1 up, 1 down); PMID 31647095, 8853905
- C1QBP (complement C1q binding protein): ExTRI2; PMID 25216752
- CDKN2A (cyclin dependent kinase inhibitor 2A): ExTRI2 (2 up, 4 down); PMID 30728349, 32896989, 31999646, 17612587
- MIR335 (microRNA 335): ExTRI2 (1 up, 2 down); PMID 28751304, 28811278
- CSF1R (colony stimulating factor 1 receptor): ExTRI2; PMID 14519553
- PSMD10 (proteasome 26S subunit, non-ATPase 10): ExTRI2; PMID 17896003
- CTNNB1 (catenin beta 1): ExTRI2 (1 up, 1 down); PMID 29665450, 34944031, 21575749
- CRP (C-reactive protein): ExTRI2 (1 up, 1 down); PMID 12524233
- NAMPT (nicotinamide phosphoribosyltransferase): ExTRI2 (1 up, 1 down); PMID 36099415
- DLK1 (delta like non-canonical Notch ligand 1): ExTRI2; PMID 22119912
- STAT1 (signal transducer and activator of transcription 1): ExTRI2 (0 up, 2 down); PMID 28913408
- SLC17A5 (solute carrier family 17 member 5): ExTRI2; PMID 25049934
- CSNK2A2 (casein kinase 2 alpha 2): ExTRI2; PMID 30906869
- RAD51 (RAD51 recombinase): ExTRI2 (1 up, 1 down); PMID 24153156
- PRMT6 (protein arginine methyltransferase 6): ExTRI2 (0 up, 2 down); PMID 35543755
- SCN5A (sodium voltage-gated channel alpha subunit 5): ExTRI2 (2 up, 2 down); PMID 35846372, 31118417, 32846814, 34806324
- CASP6 (caspase 6): ExTRI2; PMID 30450209, 8900201

Targets with no sign in the literature, given a positive sign by the database's default rules (48):
- DLD (dihydrolipoamide dehydrogenase): ExTRI2; PMID 24717229
- PIN1 (peptidylprolyl cis/trans isomerase, NIMA-interacting 1): ExTRI2; PMID 27556400
- CREBBP (CREB binding lysine acetyltransferase): ExTRI2; PMID 33407844
- IGF1R (insulin like growth factor 1 receptor): ExTRI2; PMID 17556535
- GINS3 (GINS complex subunit 3): ExTRI2; PMID 37936983
- AKTIP (AKT interacting protein): ExTRI2; PMID 27512140
- ESR1 (estrogen receptor 1): ExTRI2; PMID 17556535
- MAD2L1 (mitotic arrest deficient 2 like 1): ExTRI2; PMID 21464947
- CCN2 (cellular communication network factor 2): ExTRI2; PMID 27131347
- TERT (telomerase reverse transcriptase): ExTRI2; PMID 20069564
- RARB (retinoic acid receptor beta): ExTRI2; PMID 17556535
- BMP4 (bone morphogenetic protein 4): ExTRI2; PMID 33407844
- MYC (MYC proto-oncogene, bHLH transcription factor): ExTRI2; PMID 31495066
- FCGR2C (Fc gamma receptor IIc (gene/pseudogene)): ExTRI2; PMID 17556535
- PPP2R2B (protein phosphatase 2 regulatory subunit Bbeta): ExTRI2; PMID 33407844
- NEFL (neurofilament light chain): ExTRI2; PMID 7962093
- NFYA (nuclear transcription factor Y subunit alpha): ExTRI2; PMID 29505822
- FABP4 (fatty acid binding protein 4): ExTRI2; PMID 37936983
- B3GALT5 (beta-1,3-galactosyltransferase 5): ExTRI2; PMID 31936807
- MYOG (myogenin): ExTRI2; PMID 24108105, 29124189
- RUMY2 (RUMY family member 2): ExTRI2; PMID 31375578
- COL1A2 (collagen type I alpha 2 chain): ExTRI2; PMID 36555163
- ALDOA (aldolase, fructose-bisphosphate A): ExTRI2; PMID 37936983
- ABCC3 (ATP binding cassette subfamily C member 3): ExTRI2; PMID 31367898
- FHOD1 (formin homology 2 domain containing 1): ExTRI2; PMID 28455503
- HDAC9 (histone deacetylase 9): ExTRI2; PMID 21504726
- TGFBR1 (transforming growth factor beta receptor 1): ExTRI2; PMID 17556535
- MLH1 (mutL homolog 1): ExTRI2; PMID 17556535
- FNDC5 (fibronectin type III domain containing 5): ExTRI2; PMID 4652528
- HMOX1 (heme oxygenase 1): ExTRI2; PMID 28229933
- ACTR3 (actin related protein 3): ExTRI2; PMID 33462407
- FOXJ3 (forkhead box J3): ExTRI2; PMID 36843266
- BMP7 (bone morphogenetic protein 7): ExTRI2; PMID 33407844
- RYR1 (ryanodine receptor 1): ExTRI2; PMID 33388782
- RANBP1 (RAN binding protein 1): ExTRI2; PMID 17556535
- SRF (serum response factor): ExTRI2; PMID 23644458
- CELF2 (CUGBP Elav-like family member 2): ExTRI2; PMID 36843266
- REN (renin): ExTRI2; PMID 3905815
- CSF1 (colony stimulating factor 1): ExTRI2; PMID 34225493
- S100A6 (S100 calcium binding protein A6): ExTRI2; PMID 36555163
- KLC1 (kinesin light chain 1): ExTRI2; PMID 20922455
- VCAN (versican): ExTRI2; PMID 17556535
- DNAH8 (dynein axonemal heavy chain 8): ExTRI2; PMID 36552752
- ALPL (alkaline phosphatase, biomineralization associated): ExTRI2; PMID 37310722
- TLR4 (toll like receptor 4): ExTRI2; PMID 17977838
- LEPR (leptin receptor): ExTRI2; PMID 32110508
- LMCD1 (LIM and cysteine rich domains 1): ExTRI2; PMID 37936983
- CREB1 (cAMP responsive element binding protein 1): ExTRI2; PMID 31495066
